MNXR175452: thiogalactoside acetyltransferase

Reaction: acetyl-CoA (MNXM1104266) + Beta-D-Galactosides (MNXM491863) = 6-Acetyl-Beta-D-Galactosides (MNXM488875) + CoA (MNXM727276)
Not balanced or not checked.
Compounds:
- acetyl-CoA (MNXM1104266; chebi:57288), C23H34N7O17P3S, charge -4, SMILES CC(=O)SCCNC(=O)CCNC(=O)[C@H](O)C(C)(C)COP(=O)([O-])OP(=O)([O-])OC[C@H]1O[C@@H](N2C=NC3=C2N=CN=C3N)[C@H](O)[C@@H]1OP(=O)([O-])[O-]
- Beta-D-Galactosides (MNXM491863; seedM:cpd22447), C6H11O6*, charge 0, SMILES [*]O[C@@H]1O[C@H](CO)[C@H](O)[C@H](O)[C@H]1O
- 6-Acetyl-Beta-D-Galactosides (MNXM488875; seedM:cpd22182), C8H13O7*, charge 0, SMILES [*]O[C@@H]1O[C@H](COC(C)=O)[C@H](O)[C@H](O)[C@H]1O
- CoA (MNXM727276; chebi:57287), C21H32N7O16P3S, charge -4, SMILES CC(C)(COP(=O)([O-])OP(=O)([O-])OC[C@H]1O[C@@H](N2C=NC3=C2N=CN=C3N)[C@H](O)[C@@H]1OP(=O)([O-])[O-])[C@@H](O)C(=O)NCCC(=O)NCCS
EC numbers: 2.3.1.18 (galactoside O-acetyltransferase)

The same reaction in each source database:
- ModelSEED rxn19743 (thiogalactoside acetyltransferase; GALACTOACETYLTRAN-RXN.c; acetyl-CoA:beta-D-galactoside 6-acetyltransferase; galactoside O-acetyltransferase; galactoside acetyltransferase; thiogalactoside transacetylase): Acetyl-CoA + Beta-D-Galactosides = CoA + 6-Acetyl-Beta-D-Galactosides
